Published model iRS1563: Carbon fixation pathways in prokaryotes
Organism: Zea mays
1 reaction and 1 gene.
The model file names no subsystems; reactions are grouped by the subsystem or pathway that their identifiers have in BiGG, VMH, KEGG or MetaCyc, so a group may be only a fragment of its pathway.

1. propanoyl-CoA:NADP+ 2-oxidoreductase; Acrylyl-CoA reductase (NADPH) (R00919_c)
   NADP+ + Propanoyl-CoA <-> NADPH + Propenoyl-CoA  (cytoplasm)
   Genes: GRMZM2G055452